Ribostamycin biosynthesis in Streptomyces ribosidificus

Class: Antibiotic biosynthesis

Member: 2-deoxy-scyllo-inosose synthase, gene rbmA, UniProt Q4R0W3, EC 4.2.3.124
  D-glucose 6-phosphate = 2-deoxy-L-scyllo-inosose + phosphate [RHEA:33071]
  Cofactors: NAD(+), Co(2+)
Member: L-glutamine:2-deoxy-scyllo-inosose aminotransferase, gene rbmB, UniProt Q4R0W2, EC 2.6.1.100, 2.6.1.101
  2-deoxy-L-scyllo-inosose + L-glutamine = 2-deoxy-scyllo-inosamine + 2-oxoglutaramate [RHEA:34147]
  3-amino-2,3-dideoxy-scyllo-inosose + L-glutamine = 2-deoxystreptamine + 2-oxoglutaramate [RHEA:34151]
  Cofactors: pyridoxal 5'-phosphate
Member: 2-deoxy-scyllo-inosamine dehydrogenase, gene rbmC, UniProt Q4R0W1, EC 1.1.1.329
  2-deoxy-scyllo-inosamine + NADP(+) = 3-amino-2,3-dideoxy-scyllo-inosose + NADPH + H(+) [RHEA:33879]
  2-deoxy-scyllo-inosamine + NAD(+) = 3-amino-2,3-dideoxy-scyllo-inosose + NADH + H(+) [RHEA:33883]
  Cofactors: Zn(2+)
